# RHO1 GDP-GTP exchange protein 1 (ROM1, UniProt P53046)

Organism: Saccharomyces cerevisiae S288C

## Function
Guanine nucleotide exchange factor (GEF) for Rho1p; mutations are synthetically lethal with mutations in rom2, which also encodes a GEP; ROM1 has a paralog, ROM2, that arose from the whole genome duplication. - Yeast Genome

## Regulation
Protein SLG1 activates (+) RHO1 GDP-GTP exchange protein 1
Cell wall integrity and stress response component 3 activates (+) RHO1 GDP-GTP exchange protein 1
Cell wall integrity and stress response component 2 activates (+) RHO1 GDP-GTP exchange protein 1
Protein MTL1 activates (+) RHO1 GDP-GTP exchange protein 1
Cell wall integrity sensor MID2 activates (+) RHO1 GDP-GTP exchange protein 1
RHO1 GDP-GTP exchange protein 1 activates (+) GTP-binding protein RHO1
PIP2(18:0/20:4(5Z,8Z,11Z,14Z)) activates (+) RHO1 GDP-GTP exchange protein 1